Organism: Homo sapiens

Receptors in cell-cell communication lists:
1. CD4 (T-cell surface glycoprotein CD4): listed by CellChatDB (via LIANA), CellChatDB v2, ConnectomeDB2025, LIANA consensus, OmniPath ligrecextra, iTALK; MHC-II signalling; cell-cell contact; KEGG: hsa04514; PMID 1574119, 22431638, 21900604
2. LAG3 (Lymphocyte activation gene 3 protein): listed by ICELLNET (via LIANA), ICELLNET v2, LIANA consensus, NicheNet v2; Checkpoint: Lag3; PMID 26927206, 22437870
3. CD19 (B-lymphocyte antigen CD19): listed by Cellinker (via LIANA), NicheNet v2
4. CD37 (Leukocyte antigen CD37): listed by Cellinker (via LIANA), NicheNet v2
5. CD53 (Leukocyte surface antigen CD53): listed by Cellinker (via LIANA), NicheNet v2
6. CD81 (CD81 antigen): listed by Cellinker (via LIANA), NicheNet v2
7. CD82 (CD82 antigen): listed by Cellinker (via LIANA), NicheNet v2
8. CR2 (Complement receptor type 2): listed by Cellinker (via LIANA), NicheNet v2

Ligand: HLA-DRB1
Protein name: HLA class II histocompatibility antigen, DRB1 beta chain